CD68
Organism: Homo sapiens
Identifier: P34810
Protein name: Macrosialin

Regulation collected from pathway and interaction resources:
1. S100A8 (Protein S100-A8) acts on CD68 [CellTalkDB; PMID 27312849]
2. S100A9 (Protein S100-A9) acts on CD68 [CellTalkDB; PMID 27312849]
3. SPI1 (Transcription factor PU.1) acts on CD68 [SPIKE; PMID 12676954]
4. SPI1 (Transcription factor PU.1) represses transcription of CD68 [DoRothEA-A, ENCODE-proximal, ExTRI, GEREDB, PAZAR, RegNetwork, SIGNOR, TFactS, TRED, TRRUST, DoRothEA confidence A; PMID 12676954, 9479000]
5. CREB1 (Cyclic AMP-responsive element-binding protein 1) induces transcription of CD68 [ExTRI, GEREDB, NTNU.Curated; PMID 14754893]
6. E2F4 (Transcription factor E2F4) regulates transcription of CD68 [HTRIdb; PMID 17531812]
7. ELF1 (ETS-related transcription factor Elf-1) induces transcription of CD68 [ExTRI, GEREDB, PAZAR, SIGNOR, TRRUST, DoRothEA confidence D; PMID 12676954]
8. ESR2 (Estrogen receptor beta) induces transcription of CD68 [RegNetwork, TRED, TRRUST, DoRothEA confidence A; PMID 11517296]
9. FLI1 (Friend leukemia integration 1 transcription factor) regulates transcription of CD68 [PAZAR; PMID 12676954]
10. HIF1A (Hypoxia-inducible factor 1-alpha) regulates transcription of CD68 [HTRIdb; PMID 19828020]
11. IRF4 (Interferon regulatory factor 4) represses transcription of CD68 [DoRothEA-A, ExTRI, GEREDB, HOCOMOCO, PAZAR, SIGNOR, TRRUST, DoRothEA confidence A; PMID 12676954]
12. IRF8 (Interferon regulatory factor 8) represses transcription of CD68 [DoRothEA-A, ExTRI, GEREDB, HOCOMOCO, PAZAR, SIGNOR, TRRUST, DoRothEA confidence A; PMID 12676954]
13. hsa-miR-155-5p targets the mRNA of CD68 [miRTarBase; PMID 21030878]

Intercellular roles and location: cell surface, intracellular, plasma membrane, plasma membrane transmembrane, receptor, transmembrane, transmembrane predicted